SCAMP1-SCAMP2-SCAMP3 complex

Organism: Homo sapiens

Subunits
Secretory carrier-associated membrane protein 1 (SCAMP1, UniProt O15126). Functions in post-Golgi recycling pathways. Acts as a recycling carrier to the cell surface.
Secretory carrier-associated membrane protein 2 (SCAMP2, UniProt O15127). Functions in post-Golgi recycling pathways. Acts as a recycling carrier to the cell surface.
Secretory carrier-associated membrane protein 3 (SCAMP3, UniProt O14828). Functions in post-Golgi recycling pathways. Acts as a recycling carrier to the cell surface.